Organism: Homo sapiens
Type: transporter
Location: Membrane; Multi-pass membrane protein
General function: Involved in transporter activity
Specific function: Mediates the Na(+)-independent high affinity transport of organic anions such as the thyroid hormones thyroxine (T4) and rT3. Other potential substrates, such as triiodothyronine (T3), 17-beta-glucuronosyl estradiol, estrone-3-sulfate and sulfobromophthalein (BSP) are transported with much lower efficiency
Domains: Kazal_2 (PF07648), OATP (PF03137)

Associated metabolites:
Estrone sulfate; Thyroxine; 3',4'-Dihydrodiol (PMID 18845642, 10592235); Methotrexate (PMID 12351693); 4'-Hydroxydiclofenac (PMID 18845642, 10592235); Meclofenamic acid (PMID 18845642, 10592235); Probenecid (PMID 15166123); Ouabain (PMID 12351693); Taurocholic acid (PMID 15166123, 12351693)

Gene Ontology:
Component: cell part; membrane
Function: transporter activity
Process: establishment of localization; transport

References:
PMID 15489334, PMID 12351693

Protein: Solute carrier organic anion transporter family member 1C1 (gene SLCO1C1, UniProt Q9NYB5, HMDBP00451, locus 12p12.2); also called OAT-RP-5, OATP-14, OATP-F, OATPRP5, Organic anion transporter F, Organic anion transporter polypeptide-related protein 5, Organic anion-transporting polypeptide 14, Solute carrier family 21 member 14